Cell type: Vasculature, leaf
Species: Brassica rapa
Database: GreenCells
Tissue: leaf

Published markers (40):
- LOC103845433 (dof zinc finger protein DOF5.3)
- LOC103874235 (bidirectional sugar transporter SWEET12)
- LOC103856031 (agamous-like MADS-box protein AGL15)
- CYS1-2 (cysteine proteinase inhibitor 1)
- LOC103851518 (dof zinc finger protein DOF5.3)
- BCPI-2 (cysteine proteinase inhibitor 12)
- LOC103832807 (homeobox-leucine zipper protein ATHB-15)
- LOC103869188 (dof zinc finger protein DOF3.1)
- LOC103830949 (transcription factor bHLH30)
- LOC103853188 (myb family transcription factor APL)
- LOC103860599 (leucine-rich repeat receptor-like protein kinase TDR)
- LOC103857824 (basic leucine zipper 25)
- LOC103874731 (dof zinc finger protein DOF5.6)
- LOC103873518 (bidirectional sugar transporter SWEET11)
- LOC103875356 (transcription factor AIG1)
- LOC103862329 (agamous-like MADS-box protein AGL16)
- LOC103858907 (phosphoenolpyruvate/phosphate translocator 2, chloroplastic)
- LOC103827716 (protein TORNADO 2)
- LOC103874345 (basic leucine zipper 9)
- LOC103845150 (protein SMAX1-LIKE 5)
- LOC103830485 (myb family transcription factor APL)
- LOC103873119 (bidirectional sugar transporter SWEET11)
- LOC103828433 (NAC domain-containing protein 37)
- LOC103865505 (protein SMAX1-LIKE 3)
- LOC103846663 (cysteine proteinase inhibitor 1)
- LOC103834507 (homeobox-leucine zipper protein ATHB-8)
- LOC103835279 (dof zinc finger protein DOF3.1-like)
- LOC103840390 (homeobox-leucine zipper protein ATHB-9)
- LOC103846540 (agamous-like MADS-box protein AGL15)
- LOC103853888 (transcription factor AIG1)
- LOC103832420 (myb family transcription factor APL)
- LOC103854786 (basic leucine zipper 9)
- LOC103833753 (triose phosphate/phosphate translocator, non-green plastid, chloroplastic)
- LOC103839584 (protein TORNADO 2)
- LOC103827717 (protein TORNADO 2)
- LOC103837435 (dof zinc finger protein DOF5.6)
- LOC103856579 (dof zinc finger protein DOF5.3)
- LOC103852738 (NAC domain-containing protein 30)
- LOC103859899 (dof zinc finger protein DOF3.1)
- LOC103831706 (NAC domain-containing protein 30)
